lipopolysaccharide, Escherichia coli O111 B4
Haliotis discus hannai, Comparative Toxicogenomics Database, MeSH C440499

Effects on cell and tissue processes:
- Calcitriol inhibits the reaction [lipopolysaccharide, Escherichia coli O111 B4 results in increased interleukin-1 beta production] (PMID 34637036)
- lipopolysaccharide, Escherichia coli O111 B4 results in increased interleukin-1 beta production (PMID 34637036)
- Calcitriol inhibits the reaction [lipopolysaccharide, Escherichia coli O111 B4 results in increased positive regulation of I-kappaB kinase/NF-kappaB signaling] (PMID 34637036)
- lipopolysaccharide, Escherichia coli O111 B4 results in increased positive regulation of I-kappaB kinase/NF-kappaB signaling (PMID 34637036)
- Calcitriol inhibits the reaction [lipopolysaccharide, Escherichia coli O111 B4 results in increased positive regulation of inflammatory response] (PMID 34637036)
- lipopolysaccharide, Escherichia coli O111 B4 results in increased positive regulation of inflammatory response (PMID 34637036)
- Calcitriol inhibits the reaction [[lipopolysaccharide, Escherichia coli O111 B4 co-treated with Nigericin] results in increased positive regulation of protein homooligomerization] (PMID 34637036)
- Calcitriol inhibits the reaction [[[lipopolysaccharide, Escherichia coli O111 B4 co-treated with Nigericin] results in increased positive regulation of protein homooligomerization] which results in increased protein-containing complex assembly] (PMID 34637036)
- [lipopolysaccharide, Escherichia coli O111 B4 co-treated with Nigericin] results in increased positive regulation of protein homooligomerization (PMID 34637036)
- [[lipopolysaccharide, Escherichia coli O111 B4 co-treated with Nigericin] results in increased positive regulation of protein homooligomerization] which results in increased protein-containing complex assembly (PMID 34637036)
- lipopolysaccharide, Escherichia coli O111 B4 results in increased positive regulation of protein localization to nucleus (PMID 34637036)
